Possible Homo sapiens genes, matched automatically to the figure's text: EEF2, TSC2, TSC1, RHEB, MTOR, EIF2A, ELF2, RPS6

Caption: Hypoxia suppresses signaling for translation initiation, elongation, and ribosome biogenesis via concomitant inhibition of eIF2α eEF2, and mTOR downstream targets 4EBP1, p70S6K, and rpS6. The mTOR regulation involves the AMPK/TSC2/Rheb pathway and is activated by hypoxia-induced decreases in cellular bioenergetics. The eIF2α phosphorylation may be trigged by ER-stress activated PERK and the eEF2 inhibition involves AMPK. HIF-inducible REDD1 has been implicated in the regulation of mTOR upstream of TSC2. Mutations of TSC2 in tumor cells greatly impede hypoxia-induced mTOR inhibition and G1 arrest. Thus, hypoxic translational control may ultimately affect cell growth and proliferation under low O2.
Paper: Hypoxia Induced Energy Stress Regulates mRNA Translation and Cell Growth. Liping Liu, et al. Mol Cell. ;21(4):521-531. PMC3153113, Figure 7
Pathway figure: Hypoxia Induced Energy Stress Regulates mRNA Translation and Cell Growth
